# GRIN1+GRIN2D
Organism: Homo sapiens
Identifier: complex of O15399_Q05586

Regulation collected from pathway and interaction resources:
GLS2+SLC17A6 complex acts on GRIN1+GRIN2D [CellChatDB, CellPhoneDB; PMID 24155668, 31776169, 32594024]
GLS2+SLC17A7 complex acts on GRIN1+GRIN2D [CellChatDB, CellPhoneDB; PMID 24155668, 31776169, 32594024]
GLS2+SLC17A8 complex acts on GRIN1+GRIN2D [CellChatDB, CellPhoneDB; PMID 24155668, 31776169, 32594024]
GLS2+SLC1A1 complex acts on GRIN1+GRIN2D [CellChatDB, CellPhoneDB; PMID 24155668, 31776169, 32594024]
GLS2+SLC1A2 complex acts on GRIN1+GRIN2D [CellChatDB, CellPhoneDB; PMID 24155668, 31776169, 32594024]
GLS2+SLC1A3 complex acts on GRIN1+GRIN2D [CellChatDB, CellPhoneDB; PMID 24155668, 31776169, 32594024]
GLS2+SLC1A6 complex acts on GRIN1+GRIN2D [CellChatDB, CellPhoneDB; PMID 24155668, 31776169, 32594024]
GLS2+SLC1A7 complex acts on GRIN1+GRIN2D [CellChatDB, CellPhoneDB; PMID 24155668, 31776169, 32594024]
GLS+SLC17A6 complex acts on GRIN1+GRIN2D [CellChatDB, CellPhoneDB; PMID 24155668, 31776169, 32594024]
GLS+SLC17A7 complex acts on GRIN1+GRIN2D [CellChatDB, CellPhoneDB; PMID 24155668, 31776169, 32594024]
GLS+SLC17A8 complex acts on GRIN1+GRIN2D [CellChatDB, CellPhoneDB; PMID 24155668, 31776169, 32594024]
GLS+SLC1A1 complex acts on GRIN1+GRIN2D [CellChatDB, CellPhoneDB; PMID 24155668, 31776169, 32594024]
GLS+SLC1A2 complex acts on GRIN1+GRIN2D [CellChatDB, CellPhoneDB; PMID 24155668, 31776169, 32594024]
GLS+SLC1A3 complex acts on GRIN1+GRIN2D [CellChatDB, CellPhoneDB; PMID 24155668, 31776169, 32594024]
GLS+SLC1A6 complex acts on GRIN1+GRIN2D [CellChatDB, CellPhoneDB; PMID 24155668, 31776169, 32594024]
GLS+SLC1A7 complex acts on GRIN1+GRIN2D [CellChatDB, CellPhoneDB; PMID 24155668, 31776169, 32594024]
DLG3 (MAGUK scaffold protein DLG3) activates GRIN1+GRIN2D [SIGNOR; PMID 32904533]
Signalling regulators without a cited paper, each activates GRIN1+GRIN2D: DLG4 [KEGG-MEDICUS]

Intercellular roles and location: cell surface, ion channel, plasma membrane, receptor, transmembrane, transporter